GFPT1 (glutamine--fructose-6-phosphate transaminase 1)
Signalling relations curated in SPIKE. Organism: Homo sapiens.

- Interacts with: HLA-B (Y2H) [PMID 17145710, 17353931]